2-tert-butylphenol
Xenopus laevis, Comparative Toxicogenomics Database, MeSH C035406

Interactions in context:
- 2-tert-butylphenol inhibits the reaction [Triiodothyronine binds to THR protein] (PMID 15590892)
- 2-tert-butylphenol inhibits the reaction [Triiodothyronine results in increased expression of THR mRNA] (PMID 15590892)
- 2-tert-butylphenol inhibits the reaction [Triiodothyronine binds to TTR protein] (PMID 15590892)
